SLC25A20: pathway-derived functional interactions
Reactome functional interaction network. Organism: Homo sapiens.

SLC25A20 is acted on by [expression control] MAFF.